Inositol phosphate metabolism in an unnamed organism
Subsystem of hp26695 (BioModels MODEL2404260001), a genome-scale metabolic model of an unnamed organism. It holds 1 reaction and 1 gene.
The model assigns no subsystems; reactions are grouped by the KEGG pathway of their KEGG reaction, so a group may be only a fragment of its pathway.

- Dihydroxyacetone phosphate <-> Glyceraldehyde 3-phosphate in the cytosol. Triose-phosphate isomerase (EC 5.3.1.1), encoded by tpiA.